Amplification of signal from the kinetochores

Organism: Homo sapiens
Source: Reactome R-HSA-141424

A single unattached kinetochore is capable of preventing cells from exiting mitosis. The mitotic checkpoint provides a way for a localized defect to affect the global biochemical status of the cell. In principle, the signal that is generated at an unattached kinetochore diffuses throughout the cell to affect its target. There are currently two models for how this is achieved. One model is based on the observation that the Mad2 checkpoint protein binds and is rapidly released from unattached kinetochores. The kinetochore is believed to act as a catalyst that converts Mad2 into an inhibitory state that diffuses throughout the cell upon its release from the kinetochore. A second model proposes that the signal is amplified by a kinase cascade much like a conventional signal transduction pathway. This kinase cascade is believed to be comprised of the checkpoint kinases, hBUBR1, hBUB1, hMPS1.
References, PMID: 14593737

Part of: Mitotic Spindle Checkpoint
Child pathways:
- Amplification of signal from unattached kinetochores via a MAD2 inhibitory signal

Participating genes (sub-pathways included) (94): AHCTF1, AURKB, B9D2, BIRC5, BUB1, BUB1B, BUB3, CDC20, CDCA8, CENPA, CENPC, CENPE, CENPF, CENPH, CENPI, CENPK, CENPL, CENPM, CENPN, CENPO, CENPP, CENPQ, CENPS, CENPT, CENPU, CKAP5, CLASP1, CLASP2, CLIP1, DSN1, DYNC1H1, DYNC1I1, DYNC1I2, DYNC1LI1, DYNC1LI2, DYNLL1, DYNLL2, ERCC6L, INCENP, ITGB3BP, KIF18A, KIF2A, KIF2B, KIF2C, KNL1, KNTC1, MAD1L1, MAD2L1, MAPRE1, MIS12, NDC80, NDE1, NDEL1, NSL1, NUDC, NUF2, NUP107, NUP133, NUP160, NUP37, NUP43, NUP85, NUP98, PAFAH1B1, PLK1, PMF1, PPP1CC, PPP2CA, PPP2CB, PPP2R1A, PPP2R1B, PPP2R5A, PPP2R5B, PPP2R5C, PPP2R5D, PPP2R5E, RANBP2, RANGAP1, RCC2, RPS27, SEC13, SEH1L, SGO1, SGO2, SKA1, SKA2, SPC24, SPC25, SPDL1, TAOK1, XPO1, ZW10, ZWILCH, ZWINT